A compound

[Properties]
- Formula: C41H72N7O17P3S
- Exact mass: 1059.3918
- Mol weight: 1060.04

[Pathways]
- Biosynthesis of unsaturated fatty acids (map01040)

[Classification]
- Lipids > FA  Fatty acyls > FA07 Fatty esters > FA0705 Fatty acyl CoAs

This compound is Paullinoyl-CoA.
KEGG compound C21947
Also called: (13Z)-Icosenoyl-CoA; (13Z)-Eicosenoyl-CoA

[Cross-references]
- PubChem: 376218980
